# PHF20
Organism: Homo sapiens

Complexes listed under this subunit:
PHF20 x2 [PDB; PDB:3p8d, PDB:3sd4]